Doxorubicin (part 8 of 10)
Mus musculus, Comparative Toxicogenomics Database, MeSH D004317

- BACH1 protein affects the reaction [Doxorubicin results in increased collagen fibril organization], in Myocardium (PMID 38573338)
- Canagliflozin inhibits the reaction [Doxorubicin results in increased collagen fibril organization], in Myocardium (PMID 39631538)
- Doxorubicin results in increased collagen fibril organization, in Heart Ventricles, Myocardium (PMID 28608983)
- Doxorubicin results in increased collagen fibril organization, in Myocardium (PMID 36764612, 37030624, 38573338)
- Doxorubicin results in increased collagen fibril organization, in Heart, Connective Tissue (PMID 40035845)
- ferrostatin-1 inhibits the reaction [Doxorubicin results in increased collagen fibril organization], in Myocardium (PMID 38573338)
- Folic Acid inhibits the reaction [Doxorubicin results in increased collagen fibril organization], in Heart Ventricles, Myocardium (PMID 28608983)
- GSK2795039 inhibits the reaction [Doxorubicin results in increased collagen fibril organization], in Myocardium (PMID 36764612)
- SIRT1 protein affects the reaction [Doxorubicin results in increased collagen fibril organization], in Myocardium (PMID 37030624)
- SRT1720 inhibits the reaction [Doxorubicin results in increased collagen fibril organization], in Myocardium (PMID 37030624)
- Doxorubicin results in increased creatine kinase activity, in Serum (PMID 29775573, 35134463, 39089415)
- indole-3-carbinol inhibits the reaction [Doxorubicin results in increased creatine kinase activity], in Serum (PMID 29775573)
- Micafungin inhibits the reaction [Doxorubicin results in increased creatine kinase activity], in Serum (PMID 39089415)
- SIRT4 protein inhibits the reaction [Doxorubicin results in increased creatine kinase activity], in Serum (PMID 35134463)
- Doxorubicin affects creatine metabolic process, in Heart (PMID 36100043)
- [Doxorubicin affects creatine metabolic process] which results in increased abundance of Creatine, in Heart (PMID 36100043)
- Doxorubicin affects creatinine metabolic process, in Serum (PMID 39922518)
- [Doxorubicin affects creatinine metabolic process] which results in increased abundance of Creatinine, in Serum (PMID 39922518)
- Doxorubicin results in increased creatinine metabolic process, in Serum (PMID 29481770)
- Hesperidin inhibits the reaction [Doxorubicin results in increased creatinine metabolic process], in Serum (PMID 29481770)
- Doxorubicin promotes the reaction [CEBPB protein alternative form promotes the reaction [[Chloroquine co-treated with Bortezomib] results in increased dendritic cell migration]], in Mammary Glands, Animal, Cell Line, Tumor (PMID 30482226)
- Doxorubicin results in increased detection of oxidative stress, in Heart (PMID 35667395, 36639017, 37030624)
- Doxorubicin results in increased detection of oxidative stress, in Serum (PMID 36639017)
- Doxorubicin results in increased detection of oxidative stress, in Myocardium (PMID 36764612, 39089415)
- [Doxorubicin results in increased detection of oxidative stress] which results in decreased abundance of Glutathione, in Heart (PMID 36639017)
- [Doxorubicin results in increased detection of oxidative stress] which results in decreased abundance of Glutathione, in Serum (PMID 36639017)
- [Doxorubicin results in increased detection of oxidative stress] which results in decreased abundance of Glutathione, in Myocardium (PMID 39089415)
- [Doxorubicin results in increased detection of oxidative stress] which results in increased abundance of 4-hydroxy-2-nonenal, in Heart (PMID 37030624)
- [Doxorubicin results in increased detection of oxidative stress] which results in increased abundance of 8-Hydroxy-2'-Deoxyguanosine, in Myocardium (PMID 36764612)
- [Doxorubicin results in increased detection of oxidative stress] which results in increased abundance of Hydrogen Peroxide, in Myocardium (PMID 39089415)
- [Doxorubicin results in increased detection of oxidative stress] which results in increased abundance of Malondialdehyde, in Heart (PMID 35667395, 36639017, 37030624)
- [Doxorubicin results in increased detection of oxidative stress] which results in increased abundance of Malondialdehyde, in Serum (PMID 36639017)
- [Doxorubicin results in increased detection of oxidative stress] which results in increased abundance of Malondialdehyde, in Myocardium (PMID 39089415)
- [Doxorubicin results in increased detection of oxidative stress] which results in increased abundance of Reactive Oxygen Species, in Myocardium (PMID 39089415)
- GSK2795039 inhibits the reaction [[Doxorubicin results in increased detection of oxidative stress] which results in increased abundance of 8-Hydroxy-2'-Deoxyguanosine], in Myocardium (PMID 36764612)
- OTUD7B protein inhibits the reaction [[Doxorubicin results in increased detection of oxidative stress] which results in decreased abundance of Glutathione], in Serum (PMID 36639017)
- OTUD7B protein inhibits the reaction [[Doxorubicin results in increased detection of oxidative stress] which results in decreased abundance of Glutathione], in Heart (PMID 36639017)
- OTUD7B protein inhibits the reaction [[Doxorubicin results in increased detection of oxidative stress] which results in increased abundance of Malondialdehyde], in Serum (PMID 36639017)
- OTUD7B protein inhibits the reaction [[Doxorubicin results in increased detection of oxidative stress] which results in increased abundance of Malondialdehyde], in Heart (PMID 36639017)
- Sirolimus inhibits the reaction [OTUD7B protein inhibits the reaction [[Doxorubicin results in increased detection of oxidative stress] which results in decreased abundance of Glutathione]], in Serum (PMID 36639017)
- Sirolimus inhibits the reaction [OTUD7B protein inhibits the reaction [[Doxorubicin results in increased detection of oxidative stress] which results in decreased abundance of Glutathione]], in Heart (PMID 36639017)
- Sirolimus inhibits the reaction [OTUD7B protein inhibits the reaction [[Doxorubicin results in increased detection of oxidative stress] which results in increased abundance of Malondialdehyde]], in Serum (PMID 36639017)
- Sirolimus inhibits the reaction [OTUD7B protein inhibits the reaction [[Doxorubicin results in increased detection of oxidative stress] which results in increased abundance of Malondialdehyde]], in Heart (PMID 36639017)
- SIRT1 protein affects the reaction [[Doxorubicin results in increased detection of oxidative stress] which results in increased abundance of 4-hydroxy-2-nonenal], in Heart (PMID 37030624)
- SIRT1 protein affects the reaction [[Doxorubicin results in increased detection of oxidative stress] which results in increased abundance of Malondialdehyde], in Heart (PMID 37030624)
- [Hesperidin co-treated with Doxorubicin] results in decreased D-glutamyltransferase activity, in Serum (PMID 29481770)
- cibinetide inhibits the reaction [Doxorubicin results in increased DNA catabolic process, endonucleolytic], in Mesenchymal Stem Cells, Cells, Cultured (PMID 32335150)
- Doxorubicin results in increased DNA catabolic process, endonucleolytic, in Mesenchymal Stem Cells, Cells, Cultured (PMID 32335150)
- Doxorubicin results in increased DNA modification, in Ovarian Follicle (PMID 36925030)
- [Doxorubicin results in increased DNA modification] which results in increased expression of H2AX protein, in Ovarian Follicle (PMID 36925030)
- Resveratrol inhibits the reaction [[Doxorubicin results in increased DNA modification] which results in increased expression of H2AX protein], in Ovarian Follicle (PMID 36925030)
- [[Bortezomib co-treated with Chloroquine] results in increased doxorubicin transport] which results in increased import of Doxorubicin, in Mammary Glands, Animal, Cell Line, Tumor (PMID 30482226)
- Doxorubicin affects drinking behavior (PMID 36805482)
- qiangxin inhibits the reaction [Doxorubicin affects drinking behavior] (PMID 36805482)
- Doxorubicin affects erythrocyte homeostasis, in Cardiovascular System (PMID 29775573)
- Doxorubicin results in decreased erythrocyte homeostasis, in Spleen (PMID 38943348)
- indole-3-carbinol inhibits the reaction [Doxorubicin affects erythrocyte homeostasis], in Cardiovascular System (PMID 29775573)
- Doxorubicin affects fatty acid metabolic process, in Serum (PMID 36587877)
- Doxorubicin affects fatty acid metabolic process, in Heart (PMID 36100043)
- Doxorubicin affects fatty acid metabolic process, in Kidney (PMID 39922518)
- [Doxorubicin affects fatty acid metabolic process] which affects the abundance of 3-hydroxydodecanoic acid, in Serum (PMID 36587877)
- [Doxorubicin affects fatty acid metabolic process] which affects the abundance of Arachidonic Acid, in Serum (PMID 36587877)
- [Doxorubicin affects fatty acid metabolic process] which affects the abundance of Docosahexaenoic Acids, in Serum (PMID 36587877)
- [Doxorubicin affects fatty acid metabolic process] which results in decreased abundance of 2-hydroxyisovaleric acid, in Heart (PMID 36100043)
- [Doxorubicin affects fatty acid metabolic process] which results in decreased abundance of hexadeca-4,7,10,13-tetraenoic acid, in Kidney (PMID 39922518)
- fuzi drug herbal affects the reaction [[Doxorubicin affects fatty acid metabolic process] which affects the abundance of Docosahexaenoic Acids], in Serum (PMID 36587877)
- [fuzi drug herbal co-treated with Huang Qi] affects the reaction [[Doxorubicin affects fatty acid metabolic process] which affects the abundance of 3-hydroxydodecanoic acid], in Serum (PMID 36587877)
- [fuzi drug herbal co-treated with Huang Qi] affects the reaction [[Doxorubicin affects fatty acid metabolic process] which affects the abundance of Arachidonic Acid], in Serum (PMID 36587877)
- Huang Qi affects the reaction [[Doxorubicin affects fatty acid metabolic process] which affects the abundance of Arachidonic Acid], in Serum (PMID 36587877)
- [Huang Qi co-treated with fuzi drug herbal] affects the reaction [[Doxorubicin affects fatty acid metabolic process] which affects the abundance of Docosahexaenoic Acids], in Serum (PMID 36587877)
- Doxorubicin affects feeding behavior (PMID 36805482, 39706312)
- qiangxin inhibits the reaction [Doxorubicin affects feeding behavior] (PMID 36805482)
- Doxorubicin affects ferroptosis, in Heart (PMID 36195186)
- Doxorubicin results in increased ferroptosis, in Heart (PMID 35667395, 38984448)
- [erastin results in increased susceptibility to Doxorubicin] which results in increased ferroptosis, in Myocardium (PMID 34648132)
- protosappanin A inhibits the reaction [Doxorubicin results in increased ferroptosis], in Heart (PMID 38984448)
- Doxorubicin affects fumarate metabolic process, in Heart (PMID 36100043)
- Doxorubicin affects fumarate metabolic process, in Kidney (PMID 36100043)
- Doxorubicin affects fumarate metabolic process, in Liver (PMID 36100043)
- Doxorubicin affects fumarate metabolic process, in Lung (PMID 36100043)
- [Doxorubicin affects fumarate metabolic process] which results in decreased abundance of fumaric acid, in Kidney (PMID 36100043)
- [Doxorubicin affects fumarate metabolic process] which results in increased abundance of fumaric acid, in Heart (PMID 36100043)
- [Doxorubicin affects fumarate metabolic process] which results in increased abundance of fumaric acid, in Liver (PMID 36100043)
- [Doxorubicin affects fumarate metabolic process] which results in increased abundance of fumaric acid, in Lung (PMID 36100043)
- Doxorubicin affects glucose 6-phosphate metabolic process, in Heart (PMID 36100043)
- [Doxorubicin affects glucose 6-phosphate metabolic process] which results in decreased abundance of Glucose-6-Phosphate, in Heart (PMID 36100043)
- Doxorubicin affects glucose import, in Blood (PMID 34057017)
- Doxorubicin affects glucose import, in Spleen (PMID 34057017)
- Doxorubicin affects glucose import, in Brain (PMID 34057017)
- Doxorubicin affects glucose import, in Heart (PMID 34057017)
- Doxorubicin affects glucose import, in Liver (PMID 34057017)
- Doxorubicin affects glucose import, in Lung (PMID 34057017)
- Doxorubicin affects glucose import, in Kidney (PMID 34057017)
- [Doxorubicin affects glucose import] which results in increased import of Fluorodeoxyglucose F18, in Blood (PMID 34057017)
- [Doxorubicin affects glucose import] which results in increased import of Fluorodeoxyglucose F18, in Spleen (PMID 34057017)
- [Doxorubicin affects glucose import] which results in increased import of Fluorodeoxyglucose F18, in Brain (PMID 34057017)
- [Doxorubicin affects glucose import] which results in increased import of Fluorodeoxyglucose F18, in Heart (PMID 34057017)
- [Doxorubicin affects glucose import] which results in increased import of Fluorodeoxyglucose F18, in Liver (PMID 34057017)
- [Doxorubicin affects glucose import] which results in increased import of Fluorodeoxyglucose F18, in Lung (PMID 34057017)
- [Doxorubicin affects glucose import] which results in increased import of Fluorodeoxyglucose F18, in Kidney (PMID 34057017)
- Doxorubicin affects glucose metabolic process, in Myocardium (PMID 36805482)
- [Doxorubicin affects glucose metabolic process] which results in decreased abundance of Glucose, in Myocardium (PMID 36805482)
- qiangxin inhibits the reaction [[Doxorubicin affects glucose metabolic process] which results in decreased abundance of Glucose], in Myocardium (PMID 36805482)
- Doxorubicin affects glutamate metabolic process, in Kidney (PMID 36100043)
- Doxorubicin affects glutamate metabolic process, in Lung (PMID 36100043)
- [Doxorubicin affects glutamate metabolic process] which results in increased abundance of Glutamic Acid, in Kidney (PMID 36100043)
- [Doxorubicin affects glutamate metabolic process] which results in increased abundance of Glutamic Acid, in Lung (PMID 36100043)
- Doxorubicin results in decreased glutathione biosynthetic process, in Liver (PMID 24491677, 29481770)
- Doxorubicin results in decreased glutathione biosynthetic process, in Kidney (PMID 24799355)
- Doxorubicin results in decreased glutathione biosynthetic process, in Heart (PMID 29775573)
- Hesperidin inhibits the reaction [Doxorubicin results in decreased glutathione biosynthetic process], in Liver (PMID 29481770)
- indole-3-carbinol inhibits the reaction [Doxorubicin results in decreased glutathione biosynthetic process], in Heart (PMID 29775573)
- Meloxicam inhibits the reaction [Doxorubicin results in decreased glutathione biosynthetic process], in Kidney (PMID 24799355)
- NAD inhibits the reaction [Doxorubicin results in decreased glutathione biosynthetic process], in Liver (PMID 24491677)
- 3,3'-diindolylmethane inhibits the reaction [Doxorubicin results in decreased glutathione-disulfide reductase (NADPH) activity], in Heart (PMID 38327044)
- Doxorubicin results in decreased glutathione-disulfide reductase (NADPH) activity, in Heart (PMID 38327044)
- beta-lapachone inhibits the reaction [[Doxorubicin affects glutathione metabolic process] which results in decreased abundance of Glutathione], in Liver (PMID 37867446)
- Doxorubicin affects glutathione metabolic process, in Heart (PMID 35667395, 36100043, 37030624)
- Doxorubicin affects glutathione metabolic process, in Ovarian Follicle (PMID 36572231)
- Doxorubicin affects glutathione metabolic process, in Liver (PMID 36811345, 37867446)
- [Doxorubicin affects glutathione metabolic process] which results in decreased abundance of Glutathione, in Heart (PMID 35667395, 37030624, 38573338)
- [Doxorubicin affects glutathione metabolic process] which results in decreased abundance of Glutathione, in Ovarian Follicle (PMID 36572231)
- [Doxorubicin affects glutathione metabolic process] which results in decreased abundance of Glutathione, in Liver (PMID 36811345, 37867446)
- [Doxorubicin affects glutathione metabolic process] which results in decreased abundance of Glutathione Disulfide, in Heart (PMID 36100043)
- [Doxorubicin affects glutathione metabolic process] which results in increased abundance of Glutathione, in Heart (PMID 36100043)
- ferrostatin-1 inhibits the reaction [[Doxorubicin affects glutathione metabolic process] which results in decreased abundance of Glutathione], in Heart (PMID 38573338)
- Gallic Acid inhibits the reaction [[Doxorubicin affects glutathione metabolic process] which results in decreased abundance of Glutathione], in Ovarian Follicle (PMID 36572231)
- naringin inhibits the reaction [[Doxorubicin affects glutathione metabolic process] which results in decreased abundance of Glutathione], in Liver (PMID 36811345)
- Silymarin inhibits the reaction [[Doxorubicin affects glutathione metabolic process] which results in decreased abundance of Glutathione], in Liver (PMID 36811345)
- SIRT1 protein affects the reaction [[Doxorubicin affects glutathione metabolic process] which results in decreased abundance of Glutathione], in Heart (PMID 37030624)
- cibinetide inhibits the reaction [Doxorubicin results in decreased glutathione peroxidase activity], in Mesenchymal Stem Cells, Cells, Cultured (PMID 32335150)
- Doxorubicin results in decreased glutathione peroxidase activity, in Kidney (PMID 24799355)
- Doxorubicin results in decreased glutathione peroxidase activity, in Heart (PMID 29775573)
- Doxorubicin results in decreased glutathione peroxidase activity, in Mesenchymal Stem Cells, Cells, Cultured (PMID 32335150)
- Doxorubicin results in decreased glutathione peroxidase activity, in Myocardium (PMID 39089415)
- [Hesperidin co-treated with Doxorubicin] results in increased glutathione peroxidase activity, in Liver (PMID 29481770)
- indole-3-carbinol inhibits the reaction [Doxorubicin results in decreased glutathione peroxidase activity], in Heart (PMID 29775573)
- Meloxicam inhibits the reaction [Doxorubicin results in decreased glutathione peroxidase activity], in Kidney (PMID 24799355)
- Micafungin inhibits the reaction [Doxorubicin results in decreased glutathione peroxidase activity], in Myocardium (PMID 39089415)
- Doxorubicin results in decreased glutathione transferase activity, in Heart (PMID 29775573)
- indole-3-carbinol inhibits the reaction [Doxorubicin results in decreased glutathione transferase activity], in Heart (PMID 29775573)
- Doxorubicin affects glycerol-3-phosphate metabolic process, in Heart (PMID 36100043)
- [Doxorubicin affects glycerol-3-phosphate metabolic process] which results in decreased abundance of Dihydroxyacetone Phosphate, in Heart (PMID 36100043)
- Doxorubicin affects glycerol metabolic process, in Kidney (PMID 39922518)
- [Doxorubicin affects glycerol metabolic process] which results in decreased abundance of Glycerol analog, in Kidney (PMID 39922518)
- Doxorubicin affects glycerophospholipid metabolic process, in Serum (PMID 36587877)
- [Doxorubicin affects glycerophospholipid metabolic process] which affects the abundance of Glycerylphosphorylcholine, in Serum (PMID 36587877)
- fuzi drug herbal affects the reaction [[Doxorubicin affects glycerophospholipid metabolic process] which affects the abundance of Glycerylphosphorylcholine], in Serum (PMID 36587877)
- [fuzi drug herbal co-treated with Huang Qi] affects the reaction [[Doxorubicin affects glycerophospholipid metabolic process] which affects the abundance of Glycerylphosphorylcholine], in Serum (PMID 36587877)
- Huang Qi affects the reaction [[Doxorubicin affects glycerophospholipid metabolic process] which affects the abundance of Glycerylphosphorylcholine], in Serum (PMID 36587877)
- Doxorubicin affects heart contraction, in Heart Ventricles (PMID 36764612)
- Doxorubicin results in decreased heart contraction, in Heart (PMID 35134463)
- GSK2795039 inhibits the reaction [Doxorubicin affects heart contraction], in Heart Ventricles (PMID 36764612)
- SC-66 compound inhibits the reaction [SIRT4 protein inhibits the reaction [Doxorubicin results in decreased heart contraction]], in Heart (PMID 35134463)
- SIRT4 protein inhibits the reaction [Doxorubicin results in decreased heart contraction], in Heart (PMID 35134463)
- Doxorubicin results in decreased hemoglobin biosynthetic process, in Cardiovascular System (PMID 29775573)
- indole-3-carbinol inhibits the reaction [Doxorubicin results in decreased hemoglobin biosynthetic process], in Cardiovascular System (PMID 29775573)
- Doxorubicin affects hemoglobin metabolic process, in Blood (PMID 35667395)
- Doxorubicin results in decreased hemoglobin metabolic process, in Blood (PMID 28710503)
- Lovastatin inhibits the reaction [Doxorubicin results in decreased hemoglobin metabolic process], in Blood (PMID 28710503)
- Doxorubicin results in increased histamine secretion mediated by immunoglobulin (PMID 2452008)
- Ketotifen affects the reaction [Doxorubicin results in increased histamine secretion mediated by immunoglobulin] (PMID 2452008)
- Doxorubicin results in increased histone H3-K9 acetylation, in Heart (PMID 31768571)
- CSF1 protein promotes the reaction [[Doxorubicin co-treated with Nanotubes, Carbon] results in increased host-mediated regulation of intestinal microbiota composition], in Feces (PMID 32068018)
- [Doxorubicin co-treated with Nanotubes, Carbon] results in increased host-mediated regulation of intestinal microbiota composition, in Feces (PMID 32068018)
- [[Doxorubicin co-treated with Nanotubes, Carbon] results in increased host-mediated regulation of intestinal microbiota composition] which results in increased expression of CXCL9 mRNA, in Colon, Macrophages (PMID 32068018)
- [[Doxorubicin co-treated with Nanotubes, Carbon] results in increased host-mediated regulation of intestinal microbiota composition] which results in increased expression of IL1B mRNA, in Colon, Macrophages (PMID 32068018)
- [[Doxorubicin co-treated with Nanotubes, Carbon] results in increased host-mediated regulation of intestinal microbiota composition] which results in increased expression of IL1B protein, in Colon, Macrophages (PMID 32068018)
- [[Doxorubicin co-treated with Nanotubes, Carbon] results in increased host-mediated regulation of intestinal microbiota composition] which results in increased expression of NOS2 mRNA, in Colon, Macrophages (PMID 32068018)
- [[Doxorubicin co-treated with Nanotubes, Carbon] results in increased host-mediated regulation of intestinal microbiota composition] which results in increased expression of TNF mRNA, in Colon, Macrophages (PMID 32068018)
- [[Doxorubicin co-treated with Nanotubes, Carbon] results in increased host-mediated regulation of intestinal microbiota composition] which results in increased expression of TNF protein, in Colon, Macrophages (PMID 32068018)
- IL1B protein promotes the reaction [[Doxorubicin co-treated with Nanotubes, Carbon] results in increased host-mediated regulation of intestinal microbiota composition], in Feces (PMID 32068018)
- TNF protein promotes the reaction [[Doxorubicin co-treated with Nanotubes, Carbon] results in increased host-mediated regulation of intestinal microbiota composition], in Feces (PMID 32068018)
- Doxorubicin results in increased hydrogen peroxide biosynthetic process, in Mitochondria (PMID 22484629)
- sodium nitrate inhibits the reaction [Doxorubicin results in increased hydrogen peroxide biosynthetic process], in Mitochondria (PMID 22484629)
- Doxorubicin affects indole metabolic process, in Heart (PMID 36100043)
- [Doxorubicin affects indole metabolic process] which results in increased abundance of Indican, in Heart (PMID 36100043)
- [Doxorubicin affects indole metabolic process] which results in increased abundance of indole-3-lactic acid, in Heart (PMID 36100043)
- Doxorubicin affects iron ion homeostasis, in Heart (PMID 35667395)
- Doxorubicin affects iron ion homeostasis, in Serum (PMID 35667395)
- Doxorubicin affects iron ion homeostasis, in Liver (PMID 35667395)
- [Doxorubicin affects iron ion homeostasis] which results in decreased abundance of Iron, in Serum (PMID 35667395)
- [Doxorubicin affects iron ion homeostasis] which results in decreased abundance of Iron, in Liver (PMID 35667395)
- [Doxorubicin affects iron ion homeostasis] which results in increased abundance of Iron, in Heart (PMID 35667395, 36195186)
- Doxorubicin affects kynurenic acid metabolic process, in Heart (PMID 36100043)
- [Doxorubicin affects kynurenic acid metabolic process] which results in increased abundance of Kynurenic Acid, in Heart (PMID 36100043)
- Doxorubicin results in increased lactate dehydrogenase activity, in Serum (PMID 29481770, 35134463, 39089415)
- Hesperidin inhibits the reaction [Doxorubicin results in increased lactate dehydrogenase activity], in Serum (PMID 29481770)
- Micafungin inhibits the reaction [Doxorubicin results in increased lactate dehydrogenase activity], in Serum (PMID 39089415)
- SC-66 compound inhibits the reaction [SIRT4 protein inhibits the reaction [Doxorubicin results in increased lactate dehydrogenase activity]], in Serum (PMID 35134463)
- SIRT4 protein inhibits the reaction [Doxorubicin results in increased lactate dehydrogenase activity], in Serum (PMID 35134463)
- Doxorubicin affects lactate metabolic process, in Serum (PMID 36587877)
- Doxorubicin affects lactate metabolic process, in Heart (PMID 36100043)
- Doxorubicin affects lactate metabolic process, in Myocardium (PMID 36805482)
- [Doxorubicin affects lactate metabolic process] which affects the abundance of Lactic Acid, in Serum (PMID 36587877)
- [Doxorubicin affects lactate metabolic process] which results in increased abundance of Lactic Acid, in Heart (PMID 36100043)
- [Doxorubicin affects lactate metabolic process] which results in increased abundance of Lactic Acid, in Myocardium (PMID 36805482)
- [Huang Qi co-treated with fuzi drug herbal] affects the reaction [[Doxorubicin affects lactate metabolic process] which affects the abundance of Lactic Acid], in Serum (PMID 36587877)
- [Hesperidin co-treated with Doxorubicin] results in decreased L-aspartate:2-oxoglutarate aminotransferase activity, in Serum (PMID 29481770)
- Doxorubicin affects leukocyte homeostasis, in Cardiovascular System (PMID 29775573)
- Doxorubicin results in decreased leukocyte homeostasis, in Spleen (PMID 38943348)
- indole-3-carbinol promotes the reaction [Doxorubicin affects leukocyte homeostasis], in Cardiovascular System (PMID 29775573)
- Doxorubicin results in increased leukocyte mediated cytotoxicity, in Lower Extremity (PMID 17187072)
- BDKRB1 protein affects the reaction [Doxorubicin results in increased leukocyte migration involved in inflammatory response], in Myocardium (PMID 37409694)
- BDKRB2 protein affects the reaction [Doxorubicin results in increased leukocyte migration involved in inflammatory response], in Myocardium (PMID 37409694)
- beta-lapachone inhibits the reaction [Doxorubicin results in increased leukocyte migration involved in inflammatory response], in Liver (PMID 37867446)
- Doxorubicin results in increased leukocyte migration involved in inflammatory response, in Bone Marrow (PMID 29775573)
- Doxorubicin results in increased leukocyte migration involved in inflammatory response, in Myocardium (PMID 29775573, 37409694)
- Doxorubicin results in increased leukocyte migration involved in inflammatory response, in Liver (PMID 37867446)
- Doxorubicin results in increased leukocyte migration involved in inflammatory response, in Heart (PMID 39442788, 40035845)
- indole-3-carbinol inhibits the reaction [Doxorubicin results in increased leukocyte migration involved in inflammatory response], in Myocardium (PMID 29775573)
- Doxorubicin results in increased lipid biosynthetic process, in Serum (PMID 29481770)
- Hesperidin inhibits the reaction [Doxorubicin results in increased lipid biosynthetic process], in Serum (PMID 29481770)
- cibinetide inhibits the reaction [[Doxorubicin affects lipid catabolic process] which results in increased abundance of Malondialdehyde], in Mesenchymal Stem Cells, Cells, Cultured, Intracellular Space (PMID 32335150)
- Doxorubicin affects lipid catabolic process, in Mesenchymal Stem Cells, Cells, Cultured (PMID 32335150)
- [Doxorubicin affects lipid catabolic process] which results in increased abundance of Malondialdehyde, in Mesenchymal Stem Cells, Cells, Cultured, Intracellular Space (PMID 32335150)
- Doxorubicin results in increased lipid catabolic process, in Heart (PMID 29775573, 30734460)
- Doxorubicin results in increased lipid catabolic process, in Liver (PMID 29481770)
- Doxorubicin results in increased lipid catabolic process, in Plasma (PMID 30885636)
- Doxorubicin results in increased lipid catabolic process, in Cell Line, Tumor (PMID 29775573)
- Exenatide inhibits the reaction [Doxorubicin results in increased lipid catabolic process], in Plasma (PMID 30885636)
- Genistein inhibits the reaction [Doxorubicin results in increased lipid catabolic process], in Heart (PMID 30734460)
- Hesperidin inhibits the reaction [Doxorubicin results in increased lipid catabolic process], in Liver (PMID 29481770)
- indole-3-carbinol inhibits the reaction [Doxorubicin results in increased lipid catabolic process], in Heart (PMID 29775573)
- indole-3-carbinol promotes the reaction [Doxorubicin results in increased lipid catabolic process], in Cell Line, Tumor (PMID 29775573)
- Doxorubicin results in increased lipid droplet formation, in Myocytes, Cardiac (PMID 34246718)
- Doxorubicin results in increased lipid droplet formation, in Kidney (PMID 39922518)
- 2,3,5,4'-tetrahydroxystilbene 2-O-glucopyranoside inhibits the reaction [Doxorubicin results in increased lipid oxidation], in Urine (PMID 29064158)
- 2,3,5,4'-tetrahydroxystilbene 2-O-glucopyranoside inhibits the reaction [Doxorubicin results in increased lipid oxidation], in Plasma (PMID 29064158)
